N(7)-methylguanine-tRNA biosynthesis in Leptospira borgpetersenii serovar Hardjo-bovis (strain L550)

Class: tRNA modification

Member: tRNA (guanine-N(7)-)-methyltransferase, gene trmB (LBL_2969), UniProt Q04XB2, EC 2.1.1.33
  guanosine(46) in tRNA + S-adenosyl-L-methionine = N(7)-methylguanosine(46) in tRNA + S-adenosyl-L-homocysteine [RHEA:42708]
  Function: Catalyzes the formation of N(7)-methylguanine at position 46 (m7G46) in tRNA.
  Evidence for the pathway: by sequence model
